Organism: Haemophilus influenzae (strain 86-028NP)

Sub-pathway: GMP from XMP (L-Gln route)
Step 1 of 1: GMP synthase [glutamine-hydrolyzing], gene guaA (NTHI0326), UniProt Q4QNW4, EC 6.3.5.2
  XMP + L-glutamine + ATP + H2O = GMP + L-glutamate + AMP + diphosphate + 2 H(+) [RHEA:11680]
  Evidence for the pathway: by sequence model

Pathway: GMP biosynthesis (purine metabolism) in Haemophilus influenzae (strain 86-028NP).
